Pathway figure: Identifying Protein Features and Pathways Responsible for Toxicity Using Machine Learning and Tox21: Implications for Predictive Toxicology
Paper: Identifying Protein Features and Pathways Responsible for Toxicity Using Machine Learning and Tox21: Implications for Predictive Toxicology. Lama Moukheiber, et al. Molecules. 2022 May;27(9):3021. PMC9099959, F4
Possible Homo sapiens genes, matched automatically to the figure's text: ATM, ATR, AHR, BRCA1
Possible Mus musculus genes, matched automatically to the figure's text: Atm, Atr, Ahr, Brca1

Caption: Breast cancer type 1 susceptibility protein (BRCA1) activity in response to DNA damage. Double-stranded breaks in DNA activate the ataxia-telangiectasia mutated (ATM) kinase and Rad3-related protein (ATR) that subsequently phosphorylate checkpoint kinase 2 (CHK2) and checkpoint kinase 1 (CHK1). The ATR/ATM-mediated phosphorylation pathway phosphorylates the BRCA1 protein and activates proteins involved in DNA damage repair and apoptosis. The binding of toxic compounds or AhR ligands leads to the suppression of the BRCA1 promoter activity, ultimately leading to increased cellular toxicity via DNA repair dysfunction and cell cycle checkpoint disregulation. Our pipeline selected BRCA1 as important for predicting AhR toxicity, along with other proteins such as RNF8, UBE2N, RAP80, NSD2, and RPA1, implying that compounds are known to induce this phenotype possibly via the modulation of proteins directly involved in DNA repair and cell cycle regulation.
